Reaction: deinoxanthin (MNXM11322) = 1'-hydroxytorulene (MNXM5398)
Not balanced or not checked.

The same reaction in each source database:
- KEGG: 1'-Hydroxytorulene <=> Deinoxanthin
- ModelSEED: Myxocoxanthin = Deinoxanthin

Names: R07862

Source identifiers: KEGG R07862, ModelSEED rxn07652
MetaNetX MNXR111445
